S100A7A: innate immunity interactions
Curated in InnateDB. Organism: Homo sapiens.

EGR1 interacts with S100A7A (physical association; S100A7A dna). chromatin immunoprecipitation assay, keratinocyte, epidermis, PMID 25256120